2,3-dihydroxy-3-methylbutanoyl-[PCP1 domain within HctF NRPS] (cpd48484) in ModelSEED biochemistry

formula C19H34N3O11PR2S, charge 0; SMILES *[NH2+][C@@H](COP(=O)([O-])OCC(C)(C)[C@@H](O)C(=O)NCCC(=O)NCCSC(=O)C(O)C(C)(C)O)C(*)=O

MetaCyc 3-OH-3-Me-2-hydroxybutanoyl-HctF-PCP1-Domain

Formed in:
- O2 + 2 H+ + 2 Reduced-ferredoxins + 3-methyl-2-hydroxybutanoyl-[PCP1 domain within HctF NRPS] <=> H2O + 2 Oxidized-ferredoxins + 2,3-dihydroxy-3-methylbutanoyl-[PCP1 domain within HctF NRPS] (rxn58198)
Consumed in:
- 2,3-dihydroxy-3-methylbutanoyl-[PCP1 domain within HctF NRPS] + hectochlorin intermediate-[HctE NRPS] <=> a holo PCP2 domain within [HctE NRPS] + hectochlorin intermediate-[HctF NRPS] 1 (rxn58140)